L-valine biosynthesis in Shigella boydii serotype 18 (strain CDC 3083-94 / BS512)

Class: Amino-acid biosynthesis

Sub-pathway: L-valine from pyruvate
Step 2 of 4: Ketol-acid reductoisomerase (NADP(+)), gene ilvC (SbBS512_E4146), UniProt B2TU17, EC 1.1.1.86
  (2R)-2,3-dihydroxy-3-methylbutanoate + NADP(+) = (2S)-2-acetolactate + NADPH + H(+) [RHEA:22068]
  (2R,3R)-2,3-dihydroxy-3-methylpentanoate + NADP(+) = (S)-2-ethyl-2-hydroxy-3-oxobutanoate + NADPH + H(+) [RHEA:13493]
  Cofactors: Mg(2+)
  Function: Involved in the biosynthesis of branched-chain amino acids (BCAA). Catalyzes an alkyl-migration followed by a ketol-acid reduction of (S)-2-acetolactate (S2AL) to yield (R)-2,3-dihydroxy-isovalerate. In the isomerase reaction, S2AL is rearranged via a Mg-dependent methyl migration to produce 3-hydroxy-3-methyl-2-ketobutyrate (HMKB). In the reductase reaction, this 2-ketoacid undergoes a metal-dependent reduction by NADPH to yield (R)-2,3-dihydroxy-isovalerate.
  Evidence for the pathway: by sequence model
Step 3 of 4: Dihydroxy-acid dehydratase, gene ilvD (SbBS512_E4149), UniProt B2TU20, EC 4.2.1.9
  (2R)-2,3-dihydroxy-3-methylbutanoate => 3-methyl-2-oxobutanoate + H2O [RHEA:24809]
  (2R,3R)-2,3-dihydroxy-3-methylpentanoate => (S)-3-methyl-2-oxopentanoate + H2O [RHEA:27694]
  Cofactors: [2Fe-2S] cluster, Mg(2+)
  Function: Functions in the biosynthesis of branched-chain amino acids. Catalyzes the dehydration of (2R,3R)-2,3-dihydroxy-3-methylpentanoate (2,3-dihydroxy-3-methylvalerate) into 2-oxo-3-methylpentanoate (2-oxo-3-methylvalerate) and of (2R)-2,3-dihydroxy-3-methylbutanoate (2,3-dihydroxyisovalerate) into 2-oxo-3-methylbutanoate (2-oxoisovalerate), the penultimate precursor to L-isoleucine and L-valine, respectively.
  Evidence for the pathway: by sequence model
